Caption: Possible Mechanistic Pathway-2 for the Production of Reactive Metabolites of NNN and ROSaaThe production of the reactive metabolites is performed via α-hydroxylation at the 5′-position of NNN, in the presence of O2, NADPH, and Cu2+. Reactive metabolites in the metabolic pathway are (5) 5′-hydroxy NNN, (6) diazohydroxide, (7) 5-hydroxy-2-(3-pyridyl)tetrahydrofuran (lactol), (8) 5-oxo-2-(3-pyridyl)tetrahydrofuran (lactone), (9) 4-hydroxy-4-(3-pyridyl)butanoic acid (HPBA), and (10) 4-hydroxy-4-(3-pyridyl)butanal.
Paper: Metabolites of Tobacco- and E-Cigarette-Related Nitrosamines Can Drive Cu2+-Mediated DNA Oxidation. Rumasha N. T. Kankanamage, et al. Chem Res Toxicol. ;33(8):2072-2086. PMC7510339, S9
Pathway figure: Metabolites of Tobacco- and E-Cigarette-Related Nitrosamines Can Drive Cu2+-Mediated DNA Oxidation
